MNXR134762: reaction in the MetaNetX namespace

Reaction: CO2 + tetralin = 5,6,7,8-tetrahydro-2-naphthoic acid
Mass and charge balanced.
Compounds:
- CO2 (MNXM13; chebi:16526), CO2, charge 0, SMILES O=C=O
- tetralin (MNXM9148; chebi:35008), C10H12, charge 0, SMILES C1=CC=C2CCCCC2=C1
- 5,6,7,8-tetrahydro-2-naphthoic acid (MNXM3871; chebi:34447), C11H12O2, charge 0, SMILES O=C(O)C1=CC2=C(C=C1)CCCC2

The same reaction in each source database:
- ModelSEED rxn04710: CO2 + Tetralin = H+ + 5,6,7,8-Tetrahydro-2-naphthoic acid
